Biotin metabolism
Signed pathway graph from Reactome. Organism: Homo sapiens.
Genes (1): SLC5A6

- SLC5A6 activates or gives rise to (+) Biotin
- Biotin activates or gives rise to (+) Na+
- Na+ activates or gives rise to (+) Na+; Biotin